Kinetic measurements of one enzymatic reaction
Plasmodium falciparum: Cysteine endopeptidases (EC 3.4.22), Q9N6S8. Source: Characterization of native and recombinant falcipain-2, a principal trophozoite cysteine protease and essential hemoglobinase of Plasmodium falciparum (PMID 10887194).
  - forward direction; tissue trophozoite; pH 5.5, 37 °C; kcat/Km(H-Pro-Phe-Arg-7-amino-4-methylcoumarin) 3430 M^-1 s^-1, concentration(unknown compound) 6e-10 to 7e-10 M, kcat 0.331 s^-1, Km(H-Pro-Phe-Arg-7-amino-4-methylcoumarin) 9.65e-05 M
  - forward direction; tissue trophozoite; recombinant; pH 5.5, 37 °C; Km(H-Pro-Phe-Arg-7-amino-4-methylcoumarin) 9.48e-05 M, kcat/Km(H-Pro-Phe-Arg-7-amino-4-methylcoumarin) 907 M^-1 s^-1, concentration(unknown compound) 1.4e-09 M, kcat 0.086 s^-1

Reaction: H2O + H-Pro-Phe-Arg-7-amino-4-methylcoumarin <-> H-Pro-Phe-Arg + 7-Amino-4-methylcoumarin (SABIO-RK)